Pathway figure: Cysteine metabolic circuitries: druggable targets in cancer
Paper: Cysteine metabolic circuitries: druggable targets in cancer. Vasco D. B. Bonifácio, et al. Br J Cancer. 2021 Mar 2;124(5):862-879. PMC7921671, F3
Possible Homo sapiens genes, matched automatically to the figure's text: CBS, CS, CAT, RHOD, HT
Possible Mus musculus genes, matched automatically to the figure's text: Cbs, Cs, hs, Cat, gs, Gs, Rhod, Ht

Caption: Cysteine can be a substrate for hydrogen sulphide (H2S) synthesis, be oxidatively catabolised to taurine or be a substrate for glutathione production. a The trans-sulphuration pathway. The enzymes cystathionine β-synthase (CBS) and cystathionine γ-lyase (CSE) catalyse the conversion of homocysteine into cysteine, generate hydrogen sulphide through several alternative reactions or cysteine per/polysulphide (CysSS(n)H) with cystine as substrate. Cysteine is converted by cysteine aminotransferase (CAT) into 3-mercaptopyruvate (3-MP), which is a substrate of 3-MP sulphurtransferase (3-MST), of which there is a cytosolic and a mitochondrial isoform. 3-MST can also generate CysS(n)SH and glutathione per-/polysulphide (GS(n)SH), respectively, using Cys and GSH as sulphur acceptors. H2S is catabolised by a mitochondrial sulphide oxidation pathway. H2S is a substrate of sulphide:quinone oxidoreductase (SQR), which preferentially uses glutathione as a sulphur acceptor, to generate oxidised glutathione (GSSH) that is converted back into GSH by persulphide dioxygenase (PDO) using oxygen as co-substrate, yielding sulphite (SO32−) as co-product. Oxidised glutathione is also a substrate of rhodanese (Rhod), which uses SO32− as co-substrate to yield thiosulphate (S2O32−) and glutathione. SO32− oxidation by sulphite oxidase yields sulphate (SO42−). b Cysteine oxidation. Cysteine can be oxidised by cysteine dioxygenase (CDO) to cysteinesulphinate (CSA), which is converted by cysteinesulphinate decarboxylase (CSD) into hypotaurine (hT), which is further oxidised to taurine. Alternatively, cysteinesulphinate can be transaminated by aspartate aminotransferase (AAT) to 3-sulphinopyruvate (3-SP), which decomposes to form pyruvate and sulphite/sulphate. c Cysteine is a substrate for glutathione generation. Cysteine is converted into γ-glutamyl-cysteine (Glu-Cys) by glutamate-cysteine ligase (GCL) and subsequently to glutathione by glutathione synthase (GS). Conversely, GSH is converted into cysteinylglycine (Cys-Gly) by γ-glutamyl transpeptidase (γGT) and finally back to cysteine by dipeptidase (dPP).
